sucrose degradation
Source: HumanCyc, through Pathway Commons. Organism: Homo sapiens.
Pathway Commons derived these pairs by rule from the database's reactions. Any PMIDs belong to those reactions, and may not test the pair.

Binary relations derived from the pathway's reactions:
- ALDOA catalyses a step that precedes the step catalysed by ALDOB [PMID 2469152, 2649152]; ALDOC [PMID 2649152, 4982047]; TKFC [PMID 2649152, 4688871]; TPI1 [PMID 999838, 2649152, 3355497, 6434534, 6696436, 7717389 and 2 more].
- ALDOB catalyses a step that precedes the step catalysed by ALDOA [PMID 2649152]; ALDOC [PMID 2649152, 2996495, 4982047, 6284103, 6298387, 6765112 and 1 more]; TKFC [PMID 805723, 2649152, 4688871, 5353106, 5777313, 8535439 and 7 more]; TPI1 [PMID 999838, 2469152, 2649152, 3355497, 6434534, 6696436 and 3 more].
- ALDOC catalyses a step that precedes the step catalysed by ALDOA [PMID 2649152, 4982047]; ALDOB [PMID 2469152, 2996495, 4982047, 6284103, 6298387, 6765112 and 1 more]; TKFC [PMID 4688871, 4982047]; TPI1 [PMID 999838, 3355497, 4982047, 6434534, 6696436, 7717389 and 2 more].
- KHK catalyses a step that precedes the step catalysed by ALDOA [PMID 2649152, 2996495]; ALDOB [PMID 805723, 2649152, 2996495, 5353106, 5777313, 6284103 and 11 more]; ALDOC [PMID 2996495, 4982047, 6284103, 6298387].
- SI catalyses a step that precedes the step catalysed by KHK [PMID 807575, 2996495].
- TKFC catalyses a step that precedes the step catalysed by ALDOA [PMID 2649152, 4688871]; ALDOB [PMID 2469152, 4688871]; ALDOC [PMID 4688871, 4982047]; TPI1 [PMID 999838, 4688871, 6434534, 8571957, 13093749, 16289032 and 4 more].
- TPI1 catalyses a step that precedes the step catalysed by ALDOA [PMID 999838, 2649152]; ALDOB [PMID 999838, 2469152]; ALDOC [PMID 999838, 4982047].
- beta-D-fructofuranose 1-phosphate(2-) is consumed under control of ALDOA [PMID 2649152]; ALDOB [PMID 805723, 2649152, 5353106, 5777313, 8535439, 9610797 and 2 more]; ALDOC [PMID 4982047].
- D-glyceraldehyde is consumed under control of TKFC [PMID 4688871, 13093749, 16289032, 22098443, 24289155, 24569995].
- sucrose is consumed under control of SI [PMID 807575, 1560017, 3143729, 3800897, 3897250, 16329100 and 1 more].
- beta-D-fructofuranose is consumed under control of KHK [PMID 2996495, 7833921, 12941785, 16266770, 19237742, 20841500 and 1 more].
- glycerone phosphate(2-) is consumed under control of TPI1 [PMID 999838].
- D-glyceraldehyde 3-phosphate(2-) is consumed under control of TPI1 [PMID 999838, 6434534, 8571957, 16511037].
- beta-D-fructofuranose 1-phosphate(2-) is used to produce D-glyceraldehyde, glycerone phosphate(2-) [PMID 805723, 5353106, 5777313, 8535439, 9610797, 11679716 and 1 more].
- D-glyceraldehyde is used to produce D-glyceraldehyde 3-phosphate(2-) [PMID 4688871, 13093749, 16289032, 22098443, 24289155, 24569995].
- sucrose is used to produce beta-D-fructofuranose; D-glucopyranose [PMID 1560017, 3143729].
- beta-D-fructofuranose is used to produce beta-D-fructofuranose 1-phosphate(2-) [PMID 7833921, 12941785, 16266770, 19237742, 20841500, 22371574].
- glycerone phosphate(2-) is used to produce D-glyceraldehyde 3-phosphate(2-) [PMID 6434534, 16511037].
- D-glyceraldehyde 3-phosphate(2-) is used to produce glycerone phosphate(2-) [PMID 6434534, 8571957, 16511037].
- ALDOA controls production of D-glyceraldehyde [PMID 2649152]; glycerone phosphate(2-) [PMID 2649152, 3355497, 6696436, 7717389].
- ALDOB controls production of D-glyceraldehyde [PMID 805723, 2649152, 2996495, 5353106, 5777313, 6284103 and 5 more]; glycerone phosphate(2-) [PMID 805723, 2469152, 2649152, 2996495, 3355497, 5353106 and 11 more].
- ALDOC controls production of D-glyceraldehyde [PMID 4982047]; glycerone phosphate(2-) [PMID 2996495, 3355497, 4982047, 6284103, 6298387, 6696436 and 3 more].
- KHK controls production of beta-D-fructofuranose 1-phosphate(2-) [PMID 2996495, 7833921, 12941785, 16266770, 19237742, 20841500 and 1 more].
- SI controls production of beta-D-fructofuranose [PMID 807575]; D-glucopyranose [PMID 807575, 1560017, 3143729].
- TKFC controls production of D-glyceraldehyde 3-phosphate(2-) [PMID 4688871, 13093749, 16289032, 22098443, 24289155, 24569995].
- TPI1 controls production of glycerone phosphate(2-) [PMID 999838, 6434534, 8571957, 16511037]; D-glyceraldehyde 3-phosphate(2-) [PMID 999838].

Genes (7): ALDOA, ALDOB, ALDOC, KHK, SI, TKFC, TPI1
Small molecules (7): D-glucopyranose; D-glyceraldehyde; D-glyceraldehyde 3-phosphate(2-); beta-D-fructofuranose; beta-D-fructofuranose 1-phosphate(2-); glycerone phosphate(2-); sucrose